MNXR122526: 4-coumarate acetate-lyase (4-hydroxybenzaldehyde-forming)

Reaction: (E)-4-coumarate (MNXM1370019) + H2O (WATER) = acetate (MNXM26) + 4-hydroxybenzaldehyde (MNXM577)
Mass and charge balanced.
EC numbers: 3.5.1.-; 3.7.1; 4.1.2.66 (4-coumarate hydratase/lyase)

The same reaction in each source database:
- KEGG R13289 (4-coumarate acetate-lyase (4-hydroxybenzaldehyde-forming)): 4-Coumarate + H2O <=> 4-Hydroxybenzaldehyde + Acetate
- MetaCyc RXN-8871: 4-coumarate + H2O => 4-hydroxybenzaldehyde + acetate
- Rhea 78827: (E)-4-coumarate + H2O = 4-hydroxybenzaldehyde + acetate
- ModelSEED rxn25201 (RXN-8871.c): H2O + 4-Coumarate = Acetate + p-Hydroxybenzaldehyde
- ModelSEED rxn33329 (rxn1378_m): H2O + 4-Coumarate = Acetate + p-Hydroxybenzaldehyde
